Biotransformation rule bt0035: aromatic Hydroxylamine -> aromatic Amine (EAWAG-BBD)

Aerobic Likelihood: Likely
EAWAG-BBD Reaction(s):
- 2,4-Diamino-6-hydroxylaminotoluene (Cc1c(N)cc(N)cc1NO) + 2H+ + 2e- => 2,4,6-Triaminotoluene (Cc1c(N)cc(N)cc1N) + H2O; catalysed by dissimilatory sulfite reductase (EC 1.8.99.5); reference: Preuss A, Fimpel J, Diekert G. Arch Microbiol (1993) 159(4): 345-53.
- 2,4-Dihydroxylamino-6-nitrotoluene (Cc1c(NO)cc(NO)cc1[N+]([O-])=O) + NAD(P)H + H+ => 4-Amino-2-hydroxylamino-6-nitrotoluene (Cc1c(NO)cc(N)cc1[N+]([O-])=O) + NAD(P)+ + H2O; catalysed by NAD(P)H nitroreductase (EC 1.7.1.-); reference: Fiorella PD, Spain JC. Appl Environ Microbiol (1997) 63(5): 2007-2015.
- 2,4-Dihydroxylamino-6-nitrotoluene (Cc1c(NO)cc(NO)cc1[N+]([O-])=O) + H+ + e- => 2-Amino-5-hydroxyl-4-hydroxylamino-6-nitrotoluene (Cc1c(N)cc(NO)c(O)c1[N+]([O-])=O); catalysed by no enzyme named; rule bt0012: monosubstituted Benzenoid to Add m-OH; reference: Hughes, J. B., Wang, C., Yesland, K., Richardson, A., Bhadra, R., Bennett, G., & Rudolph, F. (1998). Environmental Science and Technology, 32, 494-500.
- 4-Hydroxylamino-2,6-dinitrotoluene (Cc1c(cc(NO)cc1[N+]([O-])=O)[N+]([O-])=O) + NAD(P)H + H+ => 4-Amino-2,6-dinitrotoluene (Cc1c(cc(N)cc1[N+]([O-])=O)[N+]([O-])=O) + NAD(P)+ + H2O; catalysed by NAD(P)H nitroreductase (EC 1.7.1.-); reference: Vorbeck C, Lenke H, Fischer P, Spain JC, Knackmuss HJ. Appl Environ Microbiol (1998) 64(1): 246-252.
- 2-Hydroxylamino-4,6-dinitrotoluene (Cc1c(NO)cc(cc1[N+]([O-])=O)[N+]([O-])=O) + NAD(P)H + H+ => 2-Amino-4,6-dinitrotoluene (Cc1c(N)cc(cc1[N+]([O-])=O)[N+]([O-])=O) + NAD(P)+ + H2O; catalysed by NAD(P)H nitroreductase (EC 1.7.1.-); reference: Gilcrease PC, Murphy VG. Appl Environ Microbiol (1995) 61(12): 4209-14.
- o-Hydroxylaminobenzoate (ONc1ccccc1C([O-])=O) + 2H+ + 2e- => 2-Aminobenzoate (Nc1ccccc1C([O-])=O) + H2O; catalysed by o-hydroxylaminobenzoate nitroreductase (EC 1.7.-.-); reference: Chauhan A, Jain RK. Biochem Biophys Res Commun (2000) 267(1): 236-44.
Enzymes whose known reactions match this rule in silico (enviLink):  (EC 1.4.-.-); o-hydroxylaminobenzoate nitroreductase (EC 1.7.-.-);  (EC 1.7.1.-); dissimilatory sulfite reductase (EC 1.8.99.5).